Kinetochore
Organism: Homo sapiens
Source: UniProt keyword, keyword

Members (105):
1. AHCTF1, ANAPC16, AURKB, BIRC5, BOD1, BOD1L2, BUB1, BUB1B, BUB3, CDC20, CDT1, CENPC, CENPE, CENPF, CENPH, CENPK, CENPM, CENPN, CENPO, CENPS, CENPT, CENPU, CENPV, CENPW, CENPX, CFDP1, CHAMP1, CKAP5, CLASP1, CLASP2, CSNK1A1, DCTN3, DCTN5, DCTN6, DSN1, DYNC1I1, DYNC1LI1, DYNLT3, ERCC6L, FBXO28, FIRRM, GPATCH11, HNRNPU, HSF1, INCENP, ITGB3BP, KANSL1, KAT5, KIF2B, KIF2C
2. KNL1, KNSTRN, KNTC1, LRWD1, MAD1L1, MAD2L1, MCRS1, MEAF6, MEIKIN, MIS12, NDC80, NDE1, NDEL1, NEK2, NSL1, NUDCD2, NUF2, NUP107, NUP133, NUP37, NUP43, NUP85, PHF2, PHF6, PINX1, PLK1, PMF1, PPP1CC, PRP4K, RANGAP1, RASSF2, SEH1L, SEPTIN2, SEPTIN6, SEPTIN7, SGO1, SGO2, SKA1, SKA2, SKA3, SMC1A, SPAG5, SPC24, SPC25, SPDL1, SPOUT1, SS18L1, TEX14, TP53BP1, TPR
3. ZNF207, ZNF276, ZW10, ZWILCH, ZWINT